MNXR201647: reaction in the MetaNetX namespace

Reaction: tauronorcholate (MNXM1377568) [side 1] + 2 Na(+) (MNXM27) [side 1] = tauronorcholate (MNXM1377568) [side 2] + 2 Na(+) (MNXM27) [side 2]
Mass and charge balanced. Transport between compartments.
Compounds:
- tauronorcholate (MNXM1377568; chebi:191405), C25H42NO7S, charge -1, SMILES C[C@H](CC(=O)NCCS(=O)(=O)[O-])[C@H]1CC[C@H]2[C@@H]3[C@H](O)C[C@@H]4C[C@H](O)CC[C@]4(C)[C@H]3C[C@H](O)[C@]12C
- Na(+) (MNXM27; chebi:29101), Na, charge 1, SMILES [Na+]

The same reaction in each source database:
- Rhea 71915: tauronorcholate(out) + 2 Na(+)(out) = tauronorcholate(in) + 2 Na(+)(in)
